Caption: Depicted is the end of ethanol metabolic pathway in T. neapolitana. The dotted line is a weak reaction; the green arrows are the forward reaction (ethanol formation); the blue arrows represent the detoxifying path. LDH: lactate dehydrogenase; POR: pyruvate: ferredoxin oxidoreductase; PDC: pyruvate decarboxylase; PTA: phosphate acetyltransferase; ACK: acetate kinase; Aldh: aldehyde dehydrogenase; Fe-AAdh: bifunctional iron-acetaldehyde/alcohol dehydrogenase; Fe-Adh1, Fe-Adh2, and Zn-Adh: Fe-/Zn- alcohol dehydrogenase.
Paper: Characterization of Thermotoga neapolitana Alcohol Dehydrogenases in the Ethanol Fermentation Pathway. Chong Sha, et al. Biology (Basel). 2022 Sep;11(9):1318. PMC9495900, F3
Pathway figure: Characterization of Thermotoga neapolitana Alcohol Dehydrogenases in the Ethanol Fermentation Pathway
